MNXR184505: reaction in the MetaNetX namespace

Reaction: Oxidized-ferredoxins (MNXM588581) + e(-) (MNXM861) = Reduced-ferredoxins (MNXM681091)
Not balanced or not checked.
Compounds:
- Oxidized-ferredoxins (MNXM588581; seedM:cpd27757), Fe2S2*8, charge 6, SMILES [*][*][Fe+3]1([*][*])S[Fe+3]([*][*])([*][*])S1
- e(-) (MNXM861; chebi:10545)
- Reduced-ferredoxins (MNXM681091; seedM:cpd28082), Fe2S2*8, charge 5, SMILES [*][*][Fe+2]1([*][*])S[Fe+3]([*][*])([*][*])S1

The same reaction in each source database:
- ModelSEED rxn42248: e- + Oxidized-ferredoxins = Reduced-ferredoxins
